A compound

[Properties]
Formula: C7H12NO9S2R

[Reactions]
desulfo-Glucosinolate + 3'-Phosphoadenylyl sulfate <=> this compound + Adenosine 3',5'-bisphosphate (R08688, EC 2.8.2.38)

[Pathways]
Glucosinolate biosynthesis (map00966)

The compound described above: Glucosinolate
KEGG compound C17260

[Cross-references]
PubChem: 96023667
ChEBI: 24279
